(R)-pantothenate biosynthesis in Aspergillus nidulans (strain FGSC A4 / ATCC 38163 / CBS 112.46 / NRRL 194 / M139) (Emericella nidulans)

Class: Cofactor biosynthesis

Sub-pathway: (R)-pantoate from 3-methyl-2-oxobutanoate
Step 1 of 2: 3-methyl-2-oxobutanoate hydroxymethyltransferase, gene panB, UniProt Q9Y7B6, EC 2.1.2.11
  (6R)-5,10-methylene-5,6,7,8-tetrahydrofolate + 3-methyl-2-oxobutanoate + H2O = 2-dehydropantoate + (6S)-5,6,7,8-tetrahydrofolate [RHEA:11824] PMID:10503542
